MIBiG BGC0000271: spore pigment

Organism: Streptomyces avermitilis (NCBI taxon 33903)
Biosynthetic class: PKS
Locus: AB070937.1
Annotation: completeness unknown, quality questionable.

Compounds
- spore pigment: bioactivity: pigment

Genes, in cluster order
- BAB69161.1 (169 aa, - strand): regulator protein. predicted role: regulatory
- BAB69162.1 (529 aa, - strand): hydroxylase. predicted role: biosynthetic, additional
- BAB69163.1 (374 aa, + strand): WhiE I homolog
- BAB69164.1 (147 aa, + strand): WhiE II homolog. predicted role: biosynthetic, additional; domains MannoseP_isomer
- BAB69165.1 (421 aa, + strand): 3-oxoacyl-(acyl carrier protein) synthase I. predicted role: biosynthetic; domain order PKS_KS(Iterative-KS)
- BAB69166.1 (416 aa, + strand): chain length factor. predicted role: biosynthetic; domain order PKS_KS(Modular-KS)
- BAB69167.1 (94 aa, + strand): acyl carrier protein. predicted role: biosynthetic, additional; domain order PP-binding
- BAB69168.1 (159 aa, + strand): cyclase I. predicted role: biosynthetic, additional; domain order Polyketide_cyc
- BAB69169.1 (108 aa, + strand): cyclase II. predicted role: biosynthetic, additional
- BAB69170.1 (331 aa, - strand): O-methyltransferase. predicted role: biosynthetic, additional
- BAB69171.1 (270 aa, - strand): hypothetical protein
- BAB69172.1 (210 aa, - strand): regulator protein. predicted role: regulatory

References: PMID 11572948